Organism: Homo sapiens
Source: HGNC, mainclass

Members (3):
CASP2, CRADD, PIDD1

Category: Caspase-2 PIDDosome complex